DJP1 (SGD:S000001443)
GO-CAM causal activity model. Organism: Saccharomyces cerevisiae S288C.

Annotated activities:
- DJP1 acts in protein import into peroxisome matrix [mutant phenotype: PMID 9679141]
- DJP1 acts in protein insertion into mitochondrial outer membrane [mutant phenotype: PMID 23959800]
- DJP1 has protein-folding chaperone binding [sequence similarity: PMID 9679141]
Other statements:
- DJP1 (located in cell periphery) [high throughput direct assay: PMID 26928762]
- DJP1 (located in cellular bud) [high throughput direct assay: PMID 26928762]
- DJP1 (located in cytosol) [direct assay: PMID 9679141]
- DJP1 (located in endoplasmic reticulum) [high throughput direct assay: PMID 26928762]